Vmn1r76 (MGI:MGI:2159643)
GO-CAM causal activity model. Organism: Mus musculus.

Annotated activities:
- Vmn1r76 acts causally upstream of or within response to pheromone [sequence similarity: PMID 11802169]
- Vmn1r76 has pheromone binding [sequence similarity: PMID 11802169]
- Vmn1r76 has pheromone receptor activity [sequence similarity: PMID 11802169]
Other statements:
- Vmn1r76 (located in plasma membrane) [sequence similarity: PMID 11802169]